Organism: Yersinia pestis (strain Pestoides F)

Sub-pathway: L-serine from 3-phospho-D-glycerate
Step 2 of 3: Phosphoserine aminotransferase, gene serC (YPDSF_2306), UniProt A4TN19, EC 2.6.1.52
  O-phospho-L-serine + 2-oxoglutarate = 3-phosphooxypyruvate + L-glutamate [RHEA:14329]
  4-(phosphooxy)-L-threonine + 2-oxoglutarate = (R)-3-hydroxy-2-oxo-4-phosphooxybutanoate + L-glutamate [RHEA:16573]
  Cofactors: pyridoxal 5'-phosphate
  Location: Cytoplasm
  Function: Catalyzes the reversible conversion of 3-phosphohydroxypyruvate to phosphoserine and of 3-hydroxy-2-oxo-4-phosphonooxybutanoate to phosphohydroxythreonine.
  Evidence for the pathway: by sequence model

Pathway: L-serine biosynthesis (amino-acid biosynthesis) in Yersinia pestis (strain Pestoides F).
